EC 3.1.1.13: sterol esterase (BRENDA) (part 4 of 10)

Inhibitors (-) (continued):
- 2-(dimethylamino)-1,5,6,8-tetrahydro-2H,4H-thiopyrano(4',3':4,5)thieno(2,3-d)(1,3)oxazin-4-one; Bos taurus [Pietsch 2005]
- 2-(dimethylamino)-5,6,7,8-tetrahydro-4H-[1]benzothieno[2,3-d][1,3]oxazin-4-one; Mus musculus [Dato 2018]
- 2-(dimethylamino)-5,6,7,8-tetrahydro-4H-[1]benzothieno[2,3-d][1,3]oxazin-4-one (noncompetitive inhibition); Homo sapiens [Dato 2018]
- 2-(dimethylamino)-6,7-dihydro-4H,5H-cyclopenta[4,5]thieno[2,3-d][1,3]oxazin-4-one; Mus musculus [Dato 2018]
- 2-(dimethylamino)-6,7-dihydro-4H,5H-cyclopenta[4,5]thieno[2,3-d][1,3]oxazin-4-one (noncompetitive inhibition); Homo sapiens [Dato 2018]
- 2-[2-(trifluoromethyl)phenyl]-4H-naphtho[1,2-b]pyran-4-one; Homo sapiens [Singh 2017]
- 2-[2-fluoro-4-(trifluoromethyl)phenyl]-4H-naphtho[1,2-b]pyran-4-one; Homo sapiens [Singh 2017]
- 2-[2-fluoro-6-(trifluoromethyl)phenyl]-4H-naphtho[1,2-b]pyran-4-one; Homo sapiens [Singh 2017]
- 2-[3,4-bis[(diethoxyphosphinyl)oxy]phenyl]-4-oxo-4H-1-benzopyran-3,5,7-triyl phosphoric acid hexaethyl ester; Sus scrofa [Wei 2014]
- 2-[3,4-bis[(diethoxyphosphinyl)oxy]phenyl]-5-hydroxy-4-oxo-4H-1-benzopyran-3,7-diyl phosphoric acid tetraethyl ester; Sus scrofa [Wei 2014]
- 2-[3,4-bis[(diethoxyphosphoryl)oxy]phenyl]-4-oxo-4H-chromene-5,7-diyl tetraethyl bis(phosphate); Sus scrofa [Wei 2014]
- 2-[3,5-bis(trifluoromethyl)phenyl]-4H-naphtho[1,2-b]pyran-4-one; Homo sapiens [Singh 2017]
- 2-[3-(chloromethyl)phenyl]-4H-naphtho[1,2-b]pyran-4-one; Homo sapiens [Singh 2017]
- 2-[3-(trifluoromethyl)phenyl]-4H-naphtho[1,2-b]pyran-4-one; Homo sapiens [Singh 2017]
- 2-[3-[(diethoxyphosphinyl)oxy]-4-methoxy-phenyl]-4-oxo-4H-1-benzopyran-5,7-diyl phosphoric acid tetraethyl ester; Sus scrofa [Wei 2014]
- 2-[3-fluoro-5-(trifluoromethyl)phenyl]-4H-naphtho[1,2-b]pyran-4-one; Homo sapiens [Singh 2017]
- 2-[4-(chloromethyl)phenyl]-4H-naphtho[1,2-b]pyran-4-one; Homo sapiens [Singh 2017]
- 2-[4-(dimethylamino)phenyl]-4H-naphtho[1,2-b]pyran-4-one; Homo sapiens [Singh 2017]
- 2-[4-(trifluoromethyl)phenyl]-4H-naphtho[1,2-b]pyran-4-one; Homo sapiens [Singh 2017]
- 2-[4-[(diethoxyphosphoryl)oxy]phenyl]-4-oxo-4H-chromene-5,7-diyl tetraethyl bis(phosphate); Sus scrofa [Wei 2014]
- 2-[4-fluoro-2-(trifluoromethyl)phenyl]-4H-naphtho[1,2-b]pyran-4-one; Homo sapiens [Singh 2017]
- 2-[4-fluoro-3-(trifluoromethyl)phenyl]-4H-naphtho[1,2-b]pyran-4-one; Homo sapiens [Singh 2017]
- 2-[5-fluoro-2-(trifluoromethyl)phenyl]-4H-naphtho[1,2-b]pyran-4-one; Homo sapiens [Singh 2017]
- 2-[7-chloro-1-ethoxy-3-(4-ethylphenyl)-1-oxido-1H-2,1-benzoxaphosphinin-4-yl]-1-phenylethanone; Sus scrofa [Li 2010]
- 2-[[4-(diethoxyphosphinyl)oxy]phenyl]-5-hydroxy-4-oxo-4H-1-benzopyran-7-yl phosphoric acid diethyl ester; Sus scrofa [Wei 2014]
- 2-mercaptoethanol (1 mM, 77% residual activity); Streptomyces avermitilis [Xiang 2007]
- 2-mercaptoethanol (1 mM, 94% residual activity); Streptomyces sp. [Xiang 2006]
- 2-morpholin-4-yl-5,6,7,8-tetrahydro-4H-1-benzothieno(2,3-d)(1,3)oxazin-4-one; Bos taurus [Pietsch 2005]
- 2-naphthyl-N-butyl carbamate (biphasic time course, reversible non-covalent enzyme-carbamate complex); Rattus sp. [Feaster 1996]
- 2-naphthyl-N-butyl carbamate (inhibition by 80% at 0.125 mM); Rattus sp. [Harrison 1990]
- 2-phenyl-4H-naphtho[1,2-b]pyran-4-one; Homo sapiens [Singh 2017]
- 3,3'-[4-([2-[(4-chlorophenyl)carbonyl]hydrazinyl]sulfonyl)-1,2-oxazole-3,5-diyl]bis(N-hydroxypropanamide); Homo sapiens [John 2011]
- 3-(2,3-dichlorophenyl)-1H-benzo[f]chromen-1-one; Homo sapiens [Singh 2018]
- 3-(2,4-difluorophenyl)-1H-benzo[f]chromen-1-one; Homo sapiens [Singh 2018]
- 3-(2,4-dimethoxyphenyl)-1H-benzo[f]chromen-1-one; Homo sapiens [Singh 2018]
- 3-(2,5-difluorophenyl)-1H-benzo[f]chromen-1-one; Homo sapiens [Singh 2018]
- 3-(2,6-difluorophenyl)-1H-benzo[f]chromen-1-one; Homo sapiens [Singh 2018]
- 3-(2-(trifluoromethyl)phenyl)-1H-benzo[f]chromen-1-one; Homo sapiens [Singh 2018]
- 3-(2-bromoethoxy)-4-chloro-7-nitro-1H-isochromen-1-one; Sus scrofa [Heynekamp 2008]
- 3-(2-bromoethoxy)-7-nitro-1H-isochromen-1-one; Sus scrofa [Heynekamp 2008]
- 3-(2-bromophenyl)-1H-benzo[f]chromen-1-one; Homo sapiens [Singh 2018]
- 3-(2-cyclohexylethoxy)-4-trifluoroacetylisocoumarin; Sus scrofa [Heynekamp 2008]
- 3-(2-cyclohexylethoxy)-7-nitroisocoumarin; Sus scrofa [Heynekamp 2008]
- 3-(2-fluoro-4-(trifluoromethyl)phenyl)-1H-benzo[f]chromen-1-one; Homo sapiens [Singh 2018]
- 3-(2-fluoro-6-(trifluoromethyl)phenyl)-1H-benzo[f]chromen-1-one; Homo sapiens [Singh 2018]
- 3-(2-fluorophenyl)-1H-benzo[f]chromen-1-one; Homo sapiens [Singh 2018]
- 3-(2-iodophenyl)-1H-benzo[f]chromen-1-one; Homo sapiens [Singh 2018]
- 3-(3,4-difluorophenyl)-1H-benzo[f]chromen-1-one; Homo sapiens [Singh 2018]
- 3-(3,4-dimethoxyphenyl)-1H-benzo[f]chromen-1-one; Homo sapiens [Singh 2018]
- 3-(3,5-bis(trifluoromethyl)phenyl)-1H-benzo[f]chromen-1-one; Homo sapiens [Singh 2018]
- 3-(3,5-difluorophenyl)-1H-benzo[f]chromen-1-one; Homo sapiens [Singh 2018]
- 3-(3,5-dinitrophenyl)-1H-benzo[f]chromen-1-one; Homo sapiens [Singh 2018]
- 3-(3-(acetoxy)phenyl)-1H-benzo[f]chromen-1-one; Homo sapiens [Singh 2018]
- 3-(3-(chloromethyl)phenyl)-1H-benzo[f]chromen-1-one; Homo sapiens [Singh 2018]
- 3-(3-(trifluoromethyl)phenyl)-1H-benzo[f]chromen-1-one; Homo sapiens [Singh 2018]
- 3-(3-bromophenyl)-1H-benzo[f]chromen-1-one; Homo sapiens [Singh 2018]
- 3-(3-bromopropoxy)-4-chloro-7-nitro-1H-isochromen-1-one; Sus scrofa [Heynekamp 2008]
- 3-(3-bromopropoxy)-7-nitro-1H-isochromen-1-one; Sus scrofa [Heynekamp 2008]
- 3-(3-chlorophenyl)-1H-benzo[f]chromen-1-one; Homo sapiens [Singh 2018]
- 3-(3-fluoro-5-(trifluoromethyl)phenyl)-1H-benzo[f]chromen-1-one; Homo sapiens [Singh 2018]
- 3-(3-fluorophenyl)-1H-benzo[f]chromen-1-one; Homo sapiens [Singh 2018]
- 3-(3-nitrophenyl)-1H-benzo[f]chromen-1-one; Homo sapiens [Singh 2018]
- 3-(3-trifluoromethoxyphenyl)-1H-benzo[f]chromen-1-one; Homo sapiens [Singh 2018]
- 3-(4-(acetoxy)phenyl)-1H-benzo[f]chromen-1-one; Homo sapiens [Singh 2018]
- 3-(4-(chloromethyl)phenyl)-1H-benzo[f]chromen-1-one; Homo sapiens [Singh 2018]
- 3-(4-(dimethylamino)phenyl)-1H-benzo[f]chromen-1-one; Homo sapiens [Singh 2018]
- 3-(4-(trifluoromethyl)phenyl)-1H-benzo[f]chromen-1-one; Homo sapiens [Singh 2018]
- 3-(4-bromophenyl)-1H-benzo[f]chromen-1-one; Homo sapiens [Singh 2018]
- 3-(4-fluoro-2-(trifluoromethyl)phenyl)-1H-benzo[f]chromen-1-one; Homo sapiens [Singh 2018]
- 3-(4-fluoro-3-(trifluoromethyl)phenyl)-1H-benzo[f]chromen-1-one; Homo sapiens [Singh 2018]
- 3-(4-fluorophenyl)-1H-benzo[f]chromen-1-one; Homo sapiens [Singh 2018]
- 3-(4-iodophenyl)-1H-benzo[f]chromen-1-one; Homo sapiens [Singh 2018]
- 3-(4-methoxyphenyl)-1H-benzo[f]chromen-1-one; Homo sapiens [Singh 2018]
- 3-(4-nitrophenyl)-1H-benzo[f]chromen-1-one; Homo sapiens [Singh 2018]
- 3-(4-oxo-4H-naphtho[1,2-b]pyran-2-yl)phenyl acetate; Homo sapiens [Singh 2017]
- 3-(4-trifluoromethoxyphenyl)-1H-benzo[f]chromen-1-one; Homo sapiens [Singh 2018]
- 3-(5-fluoro-2-(trifluoromethyl)phenyl)-1H-benzo[f]chromen-1-one; Homo sapiens [Singh 2018]
- 3-[[4-(diethoxyphosphinyl)oxy]phenyl]-4-oxo-4H-1-benzopyran-5,7-diyl phosphoric acid tetraethyl ester; Sus scrofa [Wei 2014]
- 3-[[4-(diethoxyphosphinyl)oxy]phenyl]-4-oxo-4H-1-benzopyran-7-yl phosphoric acid diethyl ester; Sus scrofa [Wei 2014]
- 3-[[4-(diethoxyphosphinyl)oxy]phenyl]-5-hydroxy-4-oxo-4H-1-benzopyran-7-yl phosphoric acid diethyl ester; Sus scrofa [Wei 2014]
- 3-benzyl-6-chloro-2-pyrone (less selective, potent inhibitor); Mesocricetus auratus [Heidrich 2004]
- 3-butoxy-4-chloroisocoumarin; Sus scrofa [Heynekamp 2008]
- 3-butyl-1H-2,1-benzoxaphosphinin-1-ol 1-oxide; Sus scrofa [Li 2010]
- 3-butyl-7-chloro-1-ethoxy-1H-2,1-benzoxaphosphinine 1-oxide; Sus scrofa [Li 2010]
- 3-cyclohexylmethoxy-7-nitroisocoumarin; Sus scrofa [Heynekamp 2008]
- 3-cyclohexylmethyl-4-(trifluoroacetyl)isocoumarin; Sus scrofa [Heynekamp 2008]
- 3-p-tolyl-1H-benzo[f]chromen-1-one; Homo sapiens [Singh 2018]
- 3-phenyl-1H-2,1-benzoxaphosphinin-1-ol 1-oxide; Sus scrofa [Li 2010]
- 3-phenyl-1H-benzo[f]chromen-1-one; Homo sapiens [Singh 2018]
- 3-propoxy-4-(trifluoroacetyl)isocoumarin; Sus scrofa [Heynekamp 2008]
- 4,7-dichloro-1-ethoxy-3-(4-ethylphenyl)-1H-2,1-benzoxaphosphinine 1-oxide; Sus scrofa [Li 2010]
- 4,7-dichloro-1-ethoxy-3-phenyl-1H-2,1-benzoxaphosphinine 1-oxide; Sus scrofa [Li 2010]
- 4,7-dichloro-3-cyclopropyl-1-ethoxy-1H-2,1-benzoxaphosphinine 1-oxide; Sus scrofa [Li 2010]
- 4,7-dichloro-3-phenyl-1H-2,1-benzoxaphosphinin-1-ol 1-oxide; Sus scrofa [Li 2010]
- 4-(4-oxo-4H-naphtho[1,2-b]pyran-2-yl)phenyl acetate; Homo sapiens [Singh 2017]
- 4-[3,5-bis(trifluoromethyl)phenyl]-N-[3-(1,3-dioxo-1,3-dihydro-2H-isoindol-2-yl)propyl]piperazine-1-carboxamide (65.2% activity compared to control, at 0.025 mM); Homo sapiens [Dato 2018]
- 4-[3,5-bis(trifluoromethyl)phenyl]-N-[3-(1,3-dioxo-1,3-dihydro-2H-isoindol-2-yl)propyl]piperazine-1-carboxamide (95.3% activity compared to control, at 0.025 mM); Mus musculus [Dato 2018]
- 4-bromo-1-ethoxy-3-phenyl-1H-2,1-benzoxaphosphinine 1-oxide; Sus scrofa [Li 2010]
- 4-bromo-1-ethoxy-7-methoxy-3-phenyl-1H-2,1-benzoxaphosphinine 1-oxide; Sus scrofa [Li 2010]
- 4-bromo-3-phenyl-1H-2,1-benzoxaphosphinin-1-ol 1-oxide; Sus scrofa [Li 2010]
- 4-bromo-7-chloro-1-ethoxy-3-(4-ethylphenyl)-1H-2,1-benzoxaphosphinine 1-oxide; Sus scrofa [Li 2010]
- 4-bromo-7-chloro-1-ethoxy-3-(4-methoxyphenyl)-1H-2,1-benzoxaphosphinine 1-oxide; Sus scrofa [Li 2010]
- 4-bromo-7-chloro-1-ethoxy-3-phenyl-1H-2,1-benzoxaphosphinine 1-oxide; Sus scrofa [Li 2010]
- 4-bromo-7-methoxy-3-phenyl-1H-2,1-benzoxaphosphinin-1-ol 1-oxide; Sus scrofa [Li 2010]
- 4-chloro-1-ethoxy-3-phenyl-1H-2,1-benzoxaphosphinine 1-oxide; Sus scrofa [Li 2010]
- 4-chloro-1-ethoxy-7-methoxy-3-phenyl-1H-2,1-benzoxaphosphinine 1-oxide; Sus scrofa [Li 2010]
- 4-chloro-3-(2-cyclohexylethoxy)-7-nitroisocoumarin; Sus scrofa [Heynekamp 2008]
- 4-chloro-3-(2-cyclohexylethoxy)isocoumarin; Sus scrofa [Heynekamp 2008]
- 4-chloro-3-(2-cyclopentylethoxy)isocoumarin; Sus scrofa [Heynekamp 2008]
- 4-chloro-3-(3-cyclohexylpropoxy)isocoumarin; Sus scrofa [Heynekamp 2008]
- 4-chloro-3-(3-cyclopentylpropoxy)-1H-isochromen-1-one; Homo sapiens [John 2011]
- 4-chloro-3-(3-cyclopentylpropoxy)isocoumarin (potent reversible inhibitor); Sus scrofa [Heynekamp 2008]
- 4-chloro-3-(4-cyclohexylbutoxy)-1H-isochromen-1-one; Homo sapiens [John 2011]
- 4-chloro-3-(4-cyclohexylbutoxy)isocoumarin (potent reversible inhibitor); Sus scrofa [Heynekamp 2008]
- 4-chloro-3-(4-cyclohexylcyclohexyloxy)isocoumarin; Sus scrofa [Heynekamp 2008]
- 4-chloro-3-(5-cyclohexylpentoxy)isocoumarin; Sus scrofa [Heynekamp 2008]
- 4-chloro-3-(cyclohexylmethoxy)isocoumarin; Sus scrofa [Heynekamp 2008]
- 4-chloro-3-(cyclopentylmethoxy)isocoumarin; Sus scrofa [Heynekamp 2008]
- 4-chloro-3-(cyclopentyloxy)isocoumarin; Sus scrofa [Heynekamp 2008]
- 4-chloro-3-cyclohexylmethoxy-7-nitroisocoumarin; Sus scrofa [Heynekamp 2008]
- 4-chloro-3-cyclopropyl-1-ethoxy-7-methoxy-1H-2,1-benzoxaphosphinine 1-oxide; Sus scrofa [Li 2010]
- 4-chloro-3-methoxy-7-nitroisocoumarin; Sus scrofa [Heynekamp 2008]
- 4-chloro-3-phenyl-1H-2,1-benzoxaphosphinin-1-ol 1-oxide; Sus scrofa [Li 2010]
- 4-chloro-3-propoxyisocoumarin; Sus scrofa [Heynekamp 2008]
- 4-chloro-7-cyclohexanecarboxamide-3-methoxyisocoumarin; Sus scrofa [Heynekamp 2008]
- 4-nitrophenyl-N-allyl carbamate (mechanism of inhibition by these pseudo-substrate inhibitors, via a 2-step reaction including the formation of a tetrahedral enzyme-inhibitor adduct and the formation of the carbamyl-enzyme, inhibition kinetics); Sus scrofa [Lin 2000]
- 4-nitrophenyl-N-butyl carbamate (mechanism of inhibition by these pseudo-substrate inhibitors, via a 2-step reaction including the formation of a tetrahedral enzyme-inhibitor adduct and the formation of the carbamyl-enzyme, inhibition kinetics); Sus scrofa [Lin 2000]
- 4-nitrophenyl-N-chloroethyl carbamate (mechanism of inhibition by these pseudo-substrate inhibitors, via a 2-step reaction including the formation of a tetrahedral enzyme-inhibitor adduct and the formation of the carbamyl-enzyme, inhibition kinetics); Sus scrofa [Lin 2000]
- 4-nitrophenyl-N-hexyl carbamate (mechanism of inhibition by these pseudo-substrate inhibitors, via a 2-step reaction including the formation of a tetrahedral enzyme-inhibitor adduct and the formation of the carbamyl-enzyme, inhibition kinetics); Sus scrofa [Lin 2000]
- 4-nitrophenyl-N-methylphenyl carbamate (mechanism of inhibition by these pseudo-substrate inhibitors, via a 2-step reaction including the formation of a tetrahedral enzyme-inhibitor adduct and the formation of the carbamyl-enzyme, inhibition kinetics); Sus scrofa [Lin 2000]
- 4-nitrophenyl-N-octyl carbamate (mechanism of inhibition by these pseudo-substrate inhibitors, via a 2-step reaction including the formation of a tetrahedral enzyme-inhibitor adduct and the formation of the carbamyl-enzyme, inhibition kinetics); Sus scrofa [Lin 2000]
- 4-oxo-2-phenyl-4H-1-benzopyran-5,6,7-triyl phosphoric acid hexaethyl ester; Sus scrofa [Wei 2014]
- 4-oxo-2-phenyl-4H-1-benzopyran-7-yl phosphoric acid dimethyl ester; Sus scrofa [Wei 2014]
- 5,5-dithiobis(2-nitrobenzoic acid) (80% inhibition at 10 mM); Rattus sp. [Brown 1980]
- 5,6,7-trihydroxy-2-phenyl-4H-chromen-4-one; Sus scrofa [Wei 2014]
- 5,7-dihydroxy-2-(4-hydroxyphenyl)-4H-chromen-4-one; Sus scrofa [Wei 2014]
- 5,7-dihydroxy-3-(4-hydroxyphenyl)-4H-chromen-4-one; Sus scrofa [Wei 2014]
- 5-[3,5-bis[3-(1H-imidazol-5-yl)propyl]-1,2-oxazol-4-yl]-3-[[(4-chlorophenyl)sulfonyl]methyl]-1,2,4-oxadiazole; Homo sapiens [John 2011]
- 5-hydroxy-4-oxo-2-phenyl-4H-1-benzopyran-6,7-diyl phosphoric acid tetraethyl ester; Sus scrofa [Wei 2014]
- 5-hydroxy-4-oxo-2-phenyl-4H-1-benzopyran-7-yl phosphoric acid diethyl ester; Sus scrofa [Wei 2014]
- 5-hydroxy-4-oxo-2-phenyl-4H-1-benzopyran-7-yl phosphoric acid dimethyl ester; Sus scrofa [Wei 2014]
- 6-chloro-2,4-diphenylquinoline; Sus scrofa [Muscia 2014]
- 6-chloro-2-(1H-indol-3-yl)-4-phenylquinoline; Sus scrofa [Muscia 2014]
- 6-chloro-2-(4-hydroxyphenyl)-4-phenylquinoline; Sus scrofa [Muscia 2014]
- 6-chloro-2-(4-methoxyphenyl)-4-phenylquinoline; Sus scrofa [Muscia 2014]
- 6-chloro-2-(4-methylphenyl)-4-phenylquinoline; Sus scrofa [Muscia 2014]
- 6-chloro-3-(1-ethyl-2-cyclohexyl)-2-pyrone (selective, potent, and reversible inhibitor, not toxic in vivo, enzyme inhibition effectively reduces cholesterol uptake in vivo); Mesocricetus auratus [Heidrich 2004]
- 6-chloro-3-(2-cyclohexylethyl)-2H-pyran-2-one; Sus scrofa, Homo sapiens [Stoddard Hatch 2002, John 2011]
- 6-chloro-3-(2-cyclohexylethyl)-2H-pyran-2-one (competitive); Limtongozyma cylindracea [Stoddard Hatch 2002]
- 6-chloro-3-(2-cyclopentylethyl)-2H-pyran-2-one; Sus scrofa [Stoddard Hatch 2002]
- 6-chloro-3-(2-cyclopentylethyl)-2H-pyran-2-one (competitive); Limtongozyma cylindracea [Stoddard Hatch 2002]
- 6-chloro-3-(2-cyclopentylethyl)-5-methyl-2H-pyran-2-one; Sus scrofa [Stoddard Hatch 2002]
- 6-chloro-3-(2-cyclopentylethyl)-5-methyl-2H-pyran-2-one (competitive); Limtongozyma cylindracea [Stoddard Hatch 2002]
- 6-chloro-3-(2-phenylethyl)-2H-pyran-2-one; Sus scrofa [Stoddard Hatch 2002]
- 6-chloro-3-(2-phenylethyl)-2H-pyran-2-one (competitive); Limtongozyma cylindracea [Stoddard Hatch 2002]
- 6-chloro-3-(3-cyclohexylpropyl)-2H-pyran-2-one; Sus scrofa [Stoddard Hatch 2002]
- 6-chloro-3-(3-cyclohexylpropyl)-2H-pyran-2-one (competitive); Limtongozyma cylindracea [Stoddard Hatch 2002]
- 6-chloro-3-(4-cyclohexylbutyl)-2H-pyran-2-one; Sus scrofa [Stoddard Hatch 2002]
- 6-chloro-3-(4-cyclohexylbutyl)-2H-pyran-2-one (competitive); Limtongozyma cylindracea [Stoddard Hatch 2002]
- 6-chloro-3-(cyclohexylmethyl)-2H-pyran-2-one; Sus scrofa [Stoddard Hatch 2002]
- 6-chloro-3-(cyclohexylmethyl)-2H-pyran-2-one (competitive); Limtongozyma cylindracea [Stoddard Hatch 2002]
- 6-chloro-3-cyclohexyl-2H-pyran-2-one; Sus scrofa [Stoddard Hatch 2002]
- 6-chloro-3-cyclohexyl-2H-pyran-2-one (competitive); Limtongozyma cylindracea [Stoddard Hatch 2002]
- 6-chloro-3-cyclopentyl-2H-pyran-2-one; Sus scrofa, Homo sapiens [Stoddard Hatch 2002, John 2011]
- 6-chloro-3-cyclopentyl-2H-pyran-2-one (competitive); Limtongozyma cylindracea [Stoddard Hatch 2002]
- 6-chloro-5-(2-cyclohexylethyl)-3-methyl-2H-pyran-2-one; Sus scrofa [Stoddard Hatch 2002]
- 6-chloro-5-(2-cyclohexylethyl)-3-methyl-2H-pyran-2-one (competitive); Limtongozyma cylindracea [Stoddard Hatch 2002]
- 6-chloro-5-methyl-3-(2-phenylethyl)-2H-pyran-2-one; Sus scrofa [Stoddard Hatch 2002]
- 6-chloro-5-methyl-3-(2-phenylethyl)-2H-pyran-2-one (competitive); Limtongozyma cylindracea [Stoddard Hatch 2002]
- 6-nitro-2,4-diphenylquinoline; Sus scrofa [Muscia 2014]
- 7-amino-3-(2-bromoethoxy)-4-chloro-1H-isochromen-1-one; Sus scrofa [Heynekamp 2008]
- 7-amino-3-(2-bromoethoxy)isocoumarin; Sus scrofa [Heynekamp 2008]
- 7-amino-4-chloro-3-methoxyisocoumarin; Sus scrofa [Heynekamp 2008]
- 7-benzamido-4-chloro-3-methoxyisocoumarin; Sus scrofa [Heynekamp 2008]
- 7-chloro-1-ethoxy-3-(4-ethylphenyl)-1H-2,1-benzoxaphosphinine 1-oxide; Sus scrofa [Li 2010]
- 7-chloro-1-ethoxy-3-(4-ethylphenyl)-4-(phenylethynyl)-1H-2,1-benzoxaphosphinine 1-oxide; Sus scrofa [Li 2010]
- 7-chloro-1-ethoxy-3-(4-ethylphenyl)-4-iodo-1H-2,1-benzoxaphosphinine 1-oxide; Sus scrofa [Li 2010]
- 7-chloro-1-ethoxy-3-(4-nitrophenyl)-1H-2,1-benzoxaphosphinine 1-oxide; Sus scrofa [Li 2010]
- 7-chloro-1-ethoxy-3-phenyl-1H-2,1-benzoxaphosphinine 1-oxide; Sus scrofa [Li 2010]
- 7-chloro-1-ethoxy-4-iodo-3-(4-methoxyphenyl)-1H-2,1-benzoxaphosphinine 1-oxide; Sus scrofa [Li 2010]
- 7-chloro-1-ethoxy-4-iodo-3-phenyl-1H-2,1-benzoxaphosphinine 1-oxide; Sus scrofa [Li 2010]
- 7-chloro-3-(4-ethylphenyl)-1H-2,1-benzoxaphosphinin-1-ol 1-oxide; Sus scrofa [Li 2010]
- 7-chloro-3-phenyl-1H-2,1-benzoxaphosphinin-1-ol 1-oxide; Sus scrofa [Li 2010]
- 7-methoxy-3-phenyl-1H-2,1-benzoxaphosphinin-1-ol 1-oxide; Sus scrofa [Li 2010]
- 76-0079; Mus musculus [Sakai 2014]
- Ag+ (1 mM, 72% residual activity); Burkholderia cepacia [Takeda 2006]
- Ag+ (1 mM, 75% residual activity); Streptomyces sp. [Xiang 2006, Xiang 2007]
- Ag+ (1 mM, 80% residual activity); Streptomyces griseus [Xiang 2007]
- Ag+ (1 mM, 81% residual activity); Streptomyces avermitilis [Xiang 2007]
- Ag+ (23.4% residual activity at 1 mM); Acinetobacter sp. [Du 2010]
- albumin (50% inhibition by addition of 0.015-0.045 mg, increasing inhibition after heat treatment of albumin); Rattus sp. [Tanaka 1992]
- Alkaline phosphatase (65% inhibition); Rattus sp. [Wee 1993]
- amlodipine (mixed-type, study on kinetics in presence of Triton X-100 or taurocholate); Bos taurus [Chiou 2006]
- ammonium chloride (25% inhibition); Homo sapiens [Sando 1985]
- ammonium chloride (slightly inhibitory); Homo sapiens, Rattus sp. [Slotte 1986, van Berkel 1980]
- aryl-N-alkyl carbamates; Rattus sp., Sus scrofa [Feaster 1996]
- AS115 (nonspecific inhibitor, the enzyme is about 85% inhibited by 0.01 mM AS115); Homo sapiens [Igarashi 2010a]
- benzene-1,2-di-N-benzylcarbamate (pseudo substrate inhibitor); Sus scrofa [Chiou 2008]
- benzene-1,2-di-N-n-butylcarbamate (pseudo substrate inhibitor); Sus scrofa [Chiou 2008]
- benzene-1,2-di-N-n-hexylcarbamate (pseudo substrate inhibitor); Sus scrofa [Chiou 2008]
- benzene-1,2-di-N-n-octylcarbamate (pseudo substrate inhibitor); Sus scrofa [Chiou 2008]
- benzene-1,2-di-N-t-butylcarbamate (pseudo substrate inhibitor); Sus scrofa [Chiou 2008]
- benzene-1,3-di-N-benzylcarbamate (pseudo substrate inhibitor); Sus scrofa [Chiou 2008]
- benzene-1,3-di-N-n-butylcarbamate (pseudo substrate inhibitor); Sus scrofa [Chiou 2008]
- benzene-1,3-di-N-n-hexylcarbamate (pseudo substrate inhibitor); Sus scrofa [Chiou 2008]
- benzene-1,3-di-N-n-octylcarbamate (pseudo substrate inhibitor); Sus scrofa [Chiou 2008]
- benzene-1,3-di-N-t-butylcarbamate (pseudo substrate inhibitor); Sus scrofa [Chiou 2008]
- benzene-1,4-di-N-benzylcarbamate (pseudo substrate inhibitor); Sus scrofa [Chiou 2008]
- benzene-1,4-di-N-n-butylcarbamate (pseudo substrate inhibitor); Sus scrofa [Chiou 2008]
- benzene-1,4-di-N-n-hexylcarbamate (pseudo substrate inhibitor); Sus scrofa [Chiou 2008]
- benzene-1,4-di-N-octylcarbamates (pseudo substrate inhibitor); Sus scrofa [Chiou 2008]
- benzene-1,4-di-N-t-butylcarbamate (pseudo substrate inhibitor); Sus scrofa [Chiou 2008]
- besylate (mixed-type, study on kinetics in presence of Triton X-100 or taurocholate); Bos taurus [Chiou 2006]
- bisphenol A dimethacrylate (computational study on inhibitory effect. Bisphenol A dimethacrylate mimics chemical properties of reported enzyme inhibitors, particularly concerning maximum oxygen valency and molecular shape/size); Sus scrofa [Code 2007]
- bisphenol A methacrylate (competitive inhibition); Bos taurus [Smith 2001]
- brefeldin A (inhibition to 80%-90% of secreted enzyme into the medium of HepG2 cells); Homo sapiens [Winkler 1992]
- Ca2+ (18% inhibition at 1 mM); Rattus sp. [van Berkel 1980]
- Ca2+ (50% inhibition at 5 mM); Homo sapiens [Sando 1985]
- Ca2+ (complete inactivation at 10 mM); Rattus sp. [Brown 1980]
- cardiolipin (inhibitory if included as aqueous sonicated dispersions at 2.5 mg/ml); Homo sapiens [Sando 1985]
- CD10645; Homo sapiens [John 2011]
- Cd2+ (very potent inhibitor); Rattus sp. [Wee 1993]
- Chloropromazine (50% inhibition at 0.05 mM); Homo sapiens [Sando 1985]
- Chloroquine (90% inhibition at 30 mM); Homo sapiens, Rattus sp. [Slotte 1986]
- cholate (activity decreases gradually from 5 to 40 mM cholate); Trichoderma sp. [Maeda 2008]
- cholesterol (80-100% inhibition at 0.01-0.15 mM); Rattus sp. [Wee 1993]
- cholesteryl esters (inhibition at 0.2 mM with cholesteryl-stearate, -oleate, -eicosenoate, -arachidonate, -erucate and -nervonate); Rattus sp. [Durham 1984]
- cholic acid (0.3%, 50% residual activity); Streptomyces griseus [Xiang 2007]
- cholic acid (0.3%, 85% residual activity); Streptomyces sp. [Xiang 2007]
- Cu2+; Rattus sp. [Natarajan 1996]
- Cu2+ (1 mM, 61% residual activity); Burkholderia cepacia [Takeda 2006]
- Cu2+ (20% inhibition); Saccharomyces cerevisiae [Taketani 1981]
- Cu2+ (at very low concentrations); Rattus sp. [Wee 1993]
- Cu2+ (strong inhibition at 2 mM); Oryctolagus cuniculus [Imanaka 1984]
- cytosolic protein factor (sexual differences in level of inhibitory activity, pregnancy and lactation lead to decreased activity of the inhibitory protein, level of inhibitory protein responses to hormonal and nutritional status of females); Rattus sp. [Shand 1992]
- cytosolic protein factor (unknown protein in macrophages); Rattus sp. [Shand 1993]
- deoxycholate (0.1% v/v, hydrolysis not detectable); Rattus sp. [Tuhackovaá 1980]
- deoxycholic acid (0.3%, 25% residual activity); Streptomyces griseus [Xiang 2007]
- deoxycholic acid (0.3%, 33% residual activity); Streptomyces sp. [Xiang 2007]
- deoxycholic acid (0.3%, 40% residual activity); Streptomyces avermitilis [Xiang 2007]
- deoxycholic acid (1 mM, 60% inhibition); Streptomyces sp. [Xiang 2006]
- diethyl 4-oxo-2-phenyl-4H-chromen-6-yl phosphate; Sus scrofa [Wei 2014]
- diethyl 4-oxo-2-phenyl-4H-chromen-7-yl phosphate; Sus scrofa [Wei 2014]
- diethyl phosphate (70% ihibition at 0.3 mM); Rattus sp. [Harrison 1990]
- diethyldicarbonate (complete inactivation at 2 mM); Oryctolagus cuniculus [Imanaka 1984]
- diisopropylfluorophosphate; Bos taurus [Thomas 1983, Cook 1983b]
- diisopropylfluorophosphate (30% inhibition at 0.2 mM); Oryctolagus cuniculus [Imanaka 1984]
- diisopropylfluorophosphate (50% inhibition at 0.005 mM); Bos taurus [Cook 1983a]
- diisopropylfluorophosphate (complete inhibition above 0.1 mM); Sus scrofa [Momsen 1977]
- diisopropylfluorophosphate (modifies a serine residue at the active site); Bos taurus [Cook 1981]
- dimethyl 5-hydroxy-4-oxo-2-phenyl-4H-chromen-4',7-yl phosphate; Sus scrofa [Wei 2014]
- dithiothreitol (1 mM, 0% residual activity); Streptomyces sp. [Xiang 2006]
- dithiothreitol (1 mM, complete loss of activity); Streptomyces avermitilis, Streptomyces griseus, Streptomyces sp. [Xiang 2007]
- dithiothreitol (65.3% residual activity at 1 mM); Acinetobacter sp. [Du 2010]
- dithiothreitol (for neutral cholesterol esterase with pH optimum at 6.0 and for acid cholesterol esterase); Homo sapiens [Negre 1987]
- dodecylboronic acid (50% inhibition at 1 mM); Homo sapiens [Sando 1985]
- E600 (strong for neutral cholesterol esterases); Homo sapiens [Negre 1987]
- EDTA (20% inhibition at 10 mM); Ophiostoma piceae [Calero-Rueda 2002]
- EDTA (inhibition only for neutral cholesterol esterases); Homo sapiens [Negre 1987]
- enolase (inhibitory effect by binding cholesteryl oleate to enolase); Bos taurus [Shand 1995]
- enolase (inhibitory effect by binding cholesteryl oleate to enolase; more insensitive against inhibition, competitive inhibition); Limtongozyma cylindracea [Shand 1995]
- enolase (inhibitory effect by binding cholesteryl oleate to enolase; non-competitive inhibition, activity in liver microsomes more sensitive to inhibition); Rattus sp. [Shand 1995]
- Fe3+ (56% inhibition at 10 mM); Ophiostoma piceae [Calero-Rueda 2002]
- GK03167; Homo sapiens [John 2011]
- haloketones; Sus scrofa [Feaster 1997]
- heparin (50% inhibition for CEase-ISF II at 0.025 mM, no inhibition for CEase-IF I); Oryctolagus cuniculus [Jamry 1995]
- hexylboronic acids; Sus scrofa [Feaster 1997]
- Hg2+; Rattus sp., Bos taurus [Natarajan 1996, Cook 1983b]
- Hg2+ (1 mM, 11% residual activity); Burkholderia cepacia [Takeda 2006]
- Hg2+ (1 mM, 40% residual activity); Streptomyces griseus [Xiang 2007]
- Hg2+ (1 mM, 50% residual activity); Streptomyces sp. [Xiang 2006, Xiang 2007]
- Hg2+ (1 mM, complete loss of activity); Streptomyces avermitilis [Xiang 2007]
- Hg2+ (15% inhibition); Saccharomyces cerevisiae [Taketani 1981]
- Hg2+ (22.9% residual activity at 1 mM); Acinetobacter sp. [Du 2010]
- Hg2+ (50% inhibition at 0.01 mM); Bos taurus [Cook 1983a]
- Hg2+ (54% inhibition at 10 mM); Ophiostoma piceae [Calero-Rueda 2002]
- Hg2+ (strong for acid and less for neutral cholesterol esterases); Homo sapiens [Negre 1987]
- hydralazine hydrochloride (mixed-type, study on kinetics in presence of Triton X-100 or taurocholate); Bos taurus [Chiou 2006]
- iodoacetamide (modest inactivation); Rattus sp. [Natarajan 1996]
- iodoacetate (100% inhibition at 50 mM); Rattus sp. [van Berkel 1980]
- iodoacetate (acid and neutral cholesterol esterases); Homo sapiens [Negre 1987]
- KCl (1 mM, 90% residual activity); Streptomyces sp. [Xiang 2007]
- KCl (25% inhibition at 0.15 M); Homo sapiens [Sando 1985]
- lecithin; Fusarium oxysporum [Okawa 1977]
- lovastatin (mixed-type, study on kinetics in presence of Triton X-100 or taurocholate); Bos taurus [Chiou 2006]
- lysolecithin; Fusarium oxysporum [Okawa 1977]
- methyl 3-[(2-ethoxy-2-oxoethyl)(methyl)sulfamoyl]-5-[2-(1H-pyrrol-2-yl)ethyl]thiophene-2-carboxylate; Homo sapiens [John 2011]
- Mg2+ (11% inhibition at 1 mM); Rattus sp. [van Berkel 1980]
- Mg2+ (44% inhibition at 5 mM); Rattus sp. [Brown 1980]
- MgSO4 (abolishes activity at 0.15 M); Homo sapiens [Sando 1985]
- monensin (inhibition to 50%-60% of secreted enzyme into the medium of HepG2 cells); Homo sapiens [Winkler 1992]
- N,N,N',N'-tetra(prop-2-en-1-yl)propane-1,3-disulfonamide; Homo sapiens [John 2011]

References:
[Imanaka 1984] Imanaka, T.; Amanuma-Muto, K.; Ohkuma, S.; Takano, T. Characterization of lysosomal acid lipase purified from rabbit liver (1984), J. Biochem., 96, 1089-1101.
[Feaster 1996] Feaster, S.R.; Lee, K.; Baker, N.; Hui, D.Y.; Quinn, D.M. Molecular recognition by cholesterol esterase of active site ligands: structure-reactivity effects for inhibition by aryl carbamates and subsequent carbamylenzyme turnover (1996), Biochemistry, 35, 16723-16734.
[Natarajan 1996] Natarajan, R.; Ghosh, S.; McLean Grogan, W. Catalytic properties of the purified rat hepatic cytosolic cholesteryl ester hydrolase (1996), Biochem. Biophys. Res. Commun., 225, 413-419.
[Jamry 1995] Jamry, W.; Sasser, T.; Vijaya Kumar, B. Purification and identification of two distinct isoforms of rabbit pancreatic cholesterol esterase (1995), Int. J. Biochem. Cell Biol., 27, 415-423.
[Shand 1995] Shand, J.H.; West, D.W. Inhibition of neutral cholesteryl ester hydrolase by the glycolytic enzyme enolase. Is this a secondary function of enolase? (1995), Lipids, 30, 763-770.
[Shand 1993] Shand, J.H.; Crilly, P.J.; West, D.W. Inhibition of neutral cholesteryl ester hydrolase by a naturally occuring cytosolic protein in macrophages (1993), FEBS Lett., 321, 132-134.
[Wee 1993] Wee, S.; McLean Grogan, W. Testicular temperature-labile cholesteryl ester hydrolase (1993), J. Biol. Chem., 268, 8158-8163.
[Tanaka 1992] Tanaka, M.; Lio, T.; Tabata, T. Properties of an albumin inhibiting lysosomal acid cholesteryl ester hydrolase in rat liver (1992), Chem. Pharm. Bull., 40, 971-975.
[Shand 1992] Shand, J.H.; West, D.W. The inhibition of neutral cholesteryl ester hydrolase by a cytosolic protein factor in female rat liver: The influence of varying hormonal and nutritional conditions on the inhibitory activity (1992), Lipids, 27, 413-417.
[Winkler 1992] Winkler, K.E.; Harrison, E.H.; Marsh, J.B.; Glick, J.M. Characterization of a bile salt-dependent cholesteryl ester hydrolase activity secreted from HepG2 cells (1992), Biochim. Biophys. Acta, 1126, 151-158.
[Harrison 1990] Harrison, E.H.; Bernard, D.W.; Scholm, P.; Quinn, D.M.; Rothblat, G.H.; Glick, J.M. Inhibitors of neutral cholesteryl ester hydrolase (1990), J. Lipid Res., 31, 2187-2193.
[Negre 1987] Negre, A.; Salvayre, R.; Rogalle, P.; Dang, Q.Q.; Douste-Blazy, L. Acyl-chain specificity and properties of cholesterol esterases from normal and Wolman lymphoid cell lines (1987), Biochim. Biophys. Acta, 918, 76-82.
[Tuhackovaá 1980] Tuhackovaá, Z.; Kriz, O.; Hradec, J. Purification and some properties of a cholesterol esterase from rat liver (1980), Biochim. Biophys. Acta, 617, 439-445.
[Brown 1980] Brown, W.J.; Sgoutas, D.S. Purification of rat liver lysosomal cholesteryl ester hydrolase (1980), Biochim. Biophys. Acta, 617, 305-317.
[Slotte 1986] Slotte, J.P.; Ekman, S. Synthesis and hydrolysis of cholesteryl esters by isolated rat-liver lysosomes and cell-free extracts of human lung fibroblasts (1986), Biochim. Biophys. Acta, 879, 221-228.
[Sando 1985] Sando, G.N.; Rosenbaum, L.M. Human lysosomal acid lipase/cholesteryl ester hydrolase. Purification and properties of the form secreted by fibroblasts in microcarrier culture (1985), J. Biol. Chem., 260, 15186-15193.
[Feaster 1997] Feaster, S.R.; Quinn, D.M. Mechanism-based inhibitors of mammalian cholesterol esterase (1997), Methods Enzymol., 286, 231-252.
[Durham 1984] Durham, L.A.; McLean Grogan, W. Characterization of multiple forms of cholesteryl ester hydrolase in the rat testis (1984), J. Biol. Chem., 259, 7433-7438.
[Cook 1983a] Cook, K.G.; Colbran, R.J.; Snee, J.; Yeaman, S.J. Cytosolic cholesterol ester hydrolase from bovine corpus luteum. Its purification, identification, and relationship to hormone-sensitive lipase (1983), Biochim. Biophys. Acta, 752, 46-53.
[Thomas 1983] Thomas, D.G.; Yeaman, S.J. Partial purification and characterization of bovine testicular cholesteryl ester hydrolase (1983), Biochem. Soc. Trans., 11, 704.
[Cook 1983b] Cook, K.G.; Colbran, R.J.; Yeaman, S.J. The identity of the cholesteryl ester hydrolase of bovine corpus luteum (1983), Biochem. Soc. Trans., 11, 703.
[Cook 1981] Cook, K.G.; Lee, F.T.; Yeaman, S.J. Hormone-sensitive cholesterol ester hydrolase of bovine adrenal cortex: identification of the enzyme protein (1981), FEBS Lett., 132, 10-14.
[Taketani 1981] Taketani, S.; Nishino, T.; Katsuki, H. Purification and properties of sterol-ester hydrolase from Saccharomyces cerevisiae (1981), J. Biochem., 89, 1667-1673.
[Momsen 1977] Momsen, W.E.; Brockman, H.L. Purification and characterization of cholesterol esterase from porcine pancreas (1977), Biochim. Biophys. Acta, 486, 103-113.
[Okawa 1977] Okawa, Y.; Yamaguchi, T. Studies on sterol-ester hydrolase from Fusarium oxysporum. I. Partial purification and properties (1977), J. Biochem., 81, 1209-1215.
[van Berkel 1980] van Berkel, T.J.C.; Vaandrager H.; Kruijt, J.K.; Koster, J.F. Characteristics of acid lipase and acid cholesteryl esterase activity in parenchymal and non-parenchymal rat liver cells (1980), Biochim. Biophys. Acta, 617, 446-457.
[Smith 2001] Smith, R.E.; Burmaster, S.; Glaros, A.G.; Eick, J.D.; Walde, P.; Kostoryz, E.L.; Yourtee, D.M. Aromatic dental monomers affect the activity of cholesterol esterase (2001), Biochim. Biophys. Acta, 1550, 100-106.
[Stoddard Hatch 2002] Stoddard Hatch, M.; Brown, W.M.; Deck, J.A.; Hunsaker, L.A.; Deck, L.M.; Vander Jagt, D.L. Inhibition of yeast lipase (CRL1) and cholesterol esterase (CRL3) by 6-chloro-2-pyrones: comparison with porcine cholesterol esterase (2002), Biochim. Biophys. Acta, 1596, 381-391.
[Calero-Rueda 2002] Calero-Rueda, O.; Plou, F.J.; Ballesteros, A.; Martinez, A.T.; Martinez, M.J. Production, isolation and characterization of a sterol esterase from Ophiostoma piceae (2002), Biochim. Biophys. Acta, 1599, 28-35.
[Lin 2000] Lin, G.; Liao, W.C.; Chiou, S.Y. Quantitative structure-activity relationships for the pre-steady-state inhibition of cholesterol esterase by 4-nitrophenyl-N-substituted carbamates (2000), Bioorg. Med. Chem., 8, 2601-2607.
[Heidrich 2004] Heidrich, J.E.; Contos, L.M.; Hunsaker, L.A.; Deck, L.M.; Vander Jagt, D.L. Inhibition of pancreatic cholesterol esterase reduces cholesterol absorption in the hamster (2004), BMC Pharmacol., 4, 5.
[Takeda 2006] Takeda, Y.; Aono, R.; Doukyu, N. Purification, characterization, and molecular cloning of organic-solvent-tolerant cholesterol esterase from cyclohexane-tolerant Burkholderia cepacia strain ST-200 (2006), Extremophiles, 10, 269-177.
[Xiang 2006] Xiang, H.; Takaya, N.; Hoshino, T. Novel cholesterol esterase secreted by Streptomyces persists during aqueous long-term storage (2006), J. Biosci. Bioeng., 101, 19-25.
[Pietsch 2005] Pietsch, M.; Gutschow, M. Synthesis of tricyclic 1,3-oxazin-4-ones and kinetic analysis of cholesterol esterase and acetylcholinesterase inhibition (2005), J. Med. Chem., 48, 8270-8288.
[Xiang 2007] Xiang, H.; Masuo, S.; Hoshino, T.; Takaya, N. Novel family of cholesterol esterases produced by actinomycetes bacteria (2007), Biochim. Biophys. Acta, 1774, 112-120.
[Chiou 2006] Chiou, S.Y.; Lai, G.W.; Lin, L.Y.; Lin, G. Kinetics and mechanisms of cholesterol esterase inhibition by cardiovascular drugs in vitro (2006), Indian J. Biochem. Biophys., 43, 52-55.
[Code 2007] Code, J.E.; Perko, K.E.; Yourtee, D.M.; Holder, A.J.; Kostoryz, E. A semi-empirical computational model for the inhibition of porcine cholesterol esterase (2007), J. Biomat. Sci. Polym. Ed., 18, 1457-1474.
[Heynekamp 2008] Heynekamp, J.J.; Hunsaker, L.A.; Vander Jagt, T.A.; Royer, R.E.; Deck, L.M.; Vander Jagt, D.L. Isocoumarin-based inhibitors of pancreatic cholesterol esterase (2008), Bioorg. Med. Chem., 16, 5285-5294.
[Maeda 2008] Maeda, A.; Mizuno, T.; Bunya, M.; Sugihara, S.; Nakayama, D.; Tsunasawa, S.; Hirota, Y.; Sugihara, A. Characterization of novel cholesterol esterase from Trichoderma sp. AS59 with high ability to synthesize steryl esters (2008), J. Biosci. Bioeng., 105, 341-349.
[Chiou 2008] Chiou, S.Y.; Lin, M.C.; Hwang, M.T.; Chang, H.G.; Lin, G. Benzene-di-N-substituted carbamates as conformationally constrained substrate analogs of cholesterol esterase (2008), Protein J., 27, 276-282.
[Li 2010] Li, B.; Zhou, B.; Lu, H.; Ma, L.; Peng, A.Y. Phosphaisocoumarins as a new class of potent inhibitors for pancreatic cholesterol esterase (2010), Eur. J. Med. Chem., 45, 1955-1963.
[Igarashi 2010a] Igarashi, M.; Osuga, J.; Uozaki, H.; Sekiya, M.; Nagashima, S.; Takahashi, M.; Takase, S.; Takanashi, M.; Li, Y.; Ohta, K.; Kumagai, M.; Nishi, M.; Hosokawa, M.; Fledelius, C.; Jacobsen, P.; Yagyu, H.; Fukayama, M.; Nagai, R.; Kadowaki, T.; Ohashi, K.; Ishibashi, S. The critical role of neutral cholesterol ester hydrolase 1 in cholesterol removal from human macrophages (2010), Circ. Res., 107, 1387-1395.
[Du 2010] Du, L.; Huo, Y.; Ge, F.; Yu, J.; Li, W.; Cheng, G.; Yong, B.; Zeng, L.; Huang, M. Purification and characterization of novel extracellular cholesterol esterase from Acinetobacter sp. (2010), J. Basic Microbiol., 50 Suppl 1, S30-S36.
[John 2011] John, S.; Thangapandian, S.; Sakkiah, S.; Lee, K.W. Discovery of potential pancreatic cholesterol esterase inhibitors using pharmacophore modelling, virtual screening, and optimization studies (2011), J. Enzyme Inhib. Med. Chem., 26, 535-545.
[Muscia 2014] Muscia, G.C.; Hautmann, S.; Buldain, G.Y.; Asis, S.E.; Guetschow, M. Synthesis and evaluation of 2-(1H-indol-3-yl)-4-phenylquinolines as inhibitors of cholesterol esterase (2014), Bioorg. Med. Chem. Lett., 24, 1545-1549.
[Wei 2014] Wei, Y.; Peng, A.Y.; Wang, B.; Ma, L.; Peng, G.; Du, Y.; Tang, J. Synthesis and biological evaluation of phosphorylated flavonoids as potent and selective inhibitors of cholesterol esterase (2014), Eur. J. Med. Chem., 74, 751-758.
[Sakai 2014] Sakai, K.; Igarashi, M.; Yamamuro, D.; Ohshiro, T.; Nagashima, S.; Takahashi, M.; Enkhtuvshin, B.; Sekiya, M.; Okazak, H.; Osuga, J.I.; Ishibashi, S. Critical role of neutral cholesteryl ester hydrolase 1 in cholesteryl ester hydrolysis in murine macrophages (2014), J. Lipid Res., 55, 2033-2040.
[Singh 2017] Singh, H.; Singh, J.V.; Gupta, M.K.; Singh, P.; Sharma, S.; Nepali, K.; Bedi, P.M.S. Benzoflavones as cholesterol esterase inhibitors Synthesis, biological evaluation and docking studies (2017), Bioorg. Med. Chem. Lett., 27, 850-854 .
[Dato 2018] Dato, F.M.; Sheikh, M.; Uhl, R.Z.; Schueller, A.W.; Steinkrueger, M.; Koch, P.; Neudoerfl, J.M.; Guetschow, M.; Goldfuss, B.; Pietsch, M. omega-Phthalimidoalkyl aryl ureas as potent and selective inhibitors of cholesterol esterase (2018), ChemMedChem, 13, 1833-1847 .
[Singh 2018] Singh, J.V.; Kaur, A.; Bhagat, K.; Gupta, M.K.; Singh, M.; Singh, H.; Bedi, P.M.S. 5,6-Benzoflavones as cholesterol esterase inhibitors synthesis, biological evaluation and docking studies (2018), MedChemComm, 9, 490-502 .